Organism: Homo sapiens
Modification: cleavage

Substrates and sites (the sources may list a subunit or partner of the modifying enzyme):
APP: Glu612 [SIGNOR; PMID 8943232]; Ala617 [SIGNOR; PMID 8943232]; Glu618 [SIGNOR; PMID 8943232]; Phe619 [SIGNOR; PMID 8943232]; Phe634 [SIGNOR; PMID 10605825, 8943232]; Phe635 [SIGNOR; PMID 10605825]; Glu637 [SIGNOR; PMID 8943232]; Asp638 [SIGNOR; PMID 8943232]; Leu649 [SIGNOR; PMID 10605825]; Ala657 [SIGNOR; PMID 10605825]; Thr658 [SIGNOR; PMID 10605825]; Thr663 [SIGNOR; PMID 10605825]; Leu664 [SIGNOR; PMID 8943232]; Asp664 [HPRD; PMID 8943232]; Met666 [SIGNOR; PMID 8943232]; Asp683 [SIGNOR; PMID 8943232]; Asp739 [HPRD; PMID 8943232]
BGLAP: Ala92 [HPRD, SIGNOR; PMID 9076588]
INS: Phe48 [HPRD; PMID 11779865]

Enzyme: CTSD
Protein name: Cathepsin D